Pathway figure: The amyloidogenic pathway
Paper: Fluid Biomarkers in Clinical Trials of Alzheimer’s Disease Therapeutics. Aaron Ritter, et al. Front Neurol. 2015;6:186. PMC4553391, F1

Caption: The amyloidogenic pathway. In the amyloidogenic pathway, The amyloid precursor protein (APP) is processed in two sequential steps: (1) in the first step, APP is cleaved by BACE1 yielding a membrane-bound fragment and releasing sAPP into the interstitial space. (2) In the second step, gamma secretase cleaves the remaining membrane-bound fragment releasing an abeta 42 fragment.
